Class: voltage-gated ion channel

Ligands:
1. Approved drug: ivabradine (channel blocker, antagonist, non-selective; pIC50 5.7; human; PMID 16387796)
2. Cs+ (channel blocker, antagonist, non-selective; pIC50 3.8; human; PMID 16043489)
3. ZD7288 (channel blocker, antagonist, non-selective; pIC50 4.5; human; PMID 16043489)
4. cilobradine (channel blocker, antagonist; pIC50 6.0; human; PMID 16387796)
5. zatebradine (channel blocker, antagonist; pIC50 5.7; human; PMID 16387796)

Target: HCN3
Family: Cyclic nucleotide-regulated channels (CNG)
Genes: human HCN3; mouse Hcn3; rat Hcn3